Tolcapone
Mus musculus, Comparative Toxicogenomics Database, MeSH D000077867

Tolcapone results in decreased activity of protein:
- Comt (PMID 15566291)

Effects on cell and tissue processes:
- Tolcapone results in decreased mitochondrial electron transport, cytochrome c to oxygen, in Mitochondria, Liver (PMID 28526448)
- Tolcapone results in decreased mitochondrial electron transport, NADH to ubiquinone, in Mitochondria, Liver (PMID 28526448)
- Tolcapone results in decreased mitochondrial electron transport, succinate to ubiquinone, in Mitochondria, Liver (PMID 28526448)
- Tolcapone results in increased negative regulation of mitochondrial ATP synthesis coupled proton transport, in Mitochondria, Liver (PMID 28526448)
- Tolcapone results in decreased palmitic acid metabolic process, in Liver, Mitochondria, Liver (PMID 29688484)
